Pathway figure: Signal transduction mechanisms involved in the mediation of cellular responses induced by secreted MIC-1 cytokine in certain cancer cells
Paper: Divergent Molecular Mechanisms Underlying the Pleiotropic Functions of Macrophage Inhibitory Cytokine-1 in Cancer. MURIELLE MIMEAULT, et al. J Cell Physiol. ;224(3):626-635. PMC2932466, Fig. 3
Candidate Homo sapiens genes, from OCR of the figure and alias matching: EGFR, SMAD4, RHOA

Caption: Potential signal transduction mechanisms involved in the mediation of cellular responses induced by secreted MIC-1 cytokine in certain cancer cells. The scheme shows the potential signaling transduction elements mediating the cellular responses induced by MIC-1 in certain cancer cell types and interactive cross-talks with other oncogenic signaling pathways. In analogy with other TGF-β superfamily members, MIC-1 can interact with type I and II receptor serine/threonine kinases, which remain to be identified more precisely in a given cell type. Thereby, MIC-1 can induce the formation of heteromeric receptor complex that, in turn, may stimulate different R-Smad proteins by phosphorylation and their association with their Smad4 co-partner. The R-Smad/Smad4 complexes may translocate to the nucleus, where they may participate in co-operation with other factors, such as co-activators or co-repressors, in the transcriptional regulation of the expression of gene products that mediate specific cellular responses. Moreover, MIC-1 can also induce its cellular effects through the stimulation of other signaling elements and cross-talks with intracellular pathways initiated by distinct growth factors. Particularly, the activation of the EGFR family members, EGFR, ErbB2, and ErbB3 via their phosphorylation which can be induced by MIC-1, is shown. The activation of the FAK/RhoA, PI3K/Akt, and MAPK signaling elements induced by MIC-1, which may contribute to the acquisition of more malignant behavior by cancer cells, including an increase in their migratory and invasive abilities, is also illustrated. In addition, the frequent deregulations in the MIC-1 signaling network that may promote its oncogenic effects are also indicated. Moreover, the cytoprotective effect induced by MIC-1 via the stimulation of the PI3K/Akt survival pathway, which may contribute to the resistance of certain cancer cell types, to current chemotherapeutic treatment is also indicated. EGFR, epidermal growth factor receptor; FAK, focal adhesion kinase; HIF-1α, hypoxia inducible factor-1α; MAPK, mitogen-activated protein kinase; PI3K, phosphatidylinositol 3′ kinase; R-Smads, receptor regulated Smads; VEGF, vascular endothelial growth factor; uPA, urokinase type-plasminogen activator. [Color figure can be viewed in the online issue, which is available at www.interscience.wiley.com.]
